A KEGG ortholog group

Pathways
* ATP-dependent chromatin remodeling (map03082)

Functional classification
* KEGG Orthology (KO) > Brite Hierarchies > Protein families: genetic information processing > Chromosome and associated proteins
* Chromosome and associated proteins > Eukaryotic type > Chromatin remodeling factors > BRF complex

The ortholog described above: bromodomain adjacent to zinc finger domain protein 2B
KEGG ortholog K26167
Symbol: BAZ2B

Genes in model organisms
* Homo sapiens (human): BAZ2B
* Mus musculus (house mouse): Baz2b
* Drosophila melanogaster (fruit fly): tou
* Caenorhabditis elegans (nematode): baz-2
* Rattus norvegicus (rat): Baz2b
* Danio rerio (zebrafish): baz2bb, baz2ba

References
* Jones MH et al. A novel family of bromodomain genes. Genomics 63:40-5 (2000) PMID:10662543
